Organism: Homo sapiens

Steps, following the curated links (steps without a link are placed after those that make their inputs):

Step 1. Dimeric TGFB1 binds to TGFBR2 homodimer
Inputs: 2 TGFBR2 [plasma membrane] + Dimeric TGFB1 [extracellular region]
Outputs: Dimeric TGFB1:TGFBR2 homodimer [plasma membrane]
Positive regulators: TGFB1,TGFB2:TGFBR3:TGFBR2 [plasma membrane] (active unit: TGFB1,TGFB2:TGFBR3)
Inhibited by: TGFBR3(1-783):TGFB1,TGFB2 [extracellular region]
The mature dimeric TGF-beta-1 (TGFB1) binds with high affinity to its signaling receptor, the type II receptor serine/threonine kinase (TGFBR2) (Wrana et al. 1992, Moustakas et al. 1993, Franzen et al. 1993). While type II receptor can form dimeric complexes in the absence of TGFB1 when overexpressed, it predominantly exists as a monomer on the surface of unstimulated cells under physiological conditions, and dimerization of TGFBR2 is triggered by TGFB1 binding (Zhang et al. 2009). Also, the binding of TGFBR2 with TGFB1 is further facilitated by TGFBR3, which binds primarily with TGFB2 and facilitates the TGFBR2 ligand binding (Lopez-Casillas et al. 1993). This process is inhibited by the soluble form of TGFBR3 created by MMPs. A soluble form of TGBFR3 retains its ligand binding ability and thus inhibits the binding of TGFB ligands in a competitive manner (Lopez-Casillas et al. 1994).
Where:
  Dimeric TGFB1 = complex of 2 TGFB1
  Dimeric TGFB1:TGFBR2 homodimer = complex of TGFBR2 homodimer, Dimeric TGFB1
  TGFBR2 homodimer = complex of 2 TGFBR2
  TGFBR3(1-783):TGFB1,TGFB2 = complex of TGFB1,TGFB2, TGFBR3(21-851)
  TGFB1,TGFB2 = any of TGFB1, TGFB2
  TGFB1,TGFB2:TGFBR3:TGFBR2 = complex of TGFB1,TGFB2:TGFBR3, TGFBR2
  TGFB1,TGFB2:TGFBR3 = complex of TGFB1,TGFB2, TGFBR3_mem
References, PMID: 7693660, 8242743, 19720988, 1333888, 8391934, 8106553
Leads to: step 2
Leads on, in another pathway, to: TGFBR2 is recruited to tight junctions after TGF-beta stimulation

Step 2. TGFBR2 recruits TGFBR1
Inputs: Dimeric TGFB1:TGFBR2 homodimer [plasma membrane] + 2 TGFBR1:FKBP1A [plasma membrane]
Outputs: TGFB1:TGFBR2:TGFBR1 [plasma membrane] + 2 FKBP1A [cytosol]
Positive regulators: TGFB1,TGFB2:TGFBR3:TGFBR2 [plasma membrane] (active unit: TGFB1,TGFB2:TGFBR3)
The protein complex of dimeric TGF-beta-1 with the type II receptor dimer (dimeric TGFB1:TGFBR2 homodimer) recruits the low affinity receptor, type I receptor (TGFBR1), thus forming a hetero-tetrameric receptor bound to the dimeric ligand on the extracellular face of the plasma membrane (TGFB1:TGFBR2:TGFBR1) (Wrana et al. 1992, Moustakas et al. 1993, Franzen et al. 1993). FKBP1A (FKBP12), a peptidyl-prolyl cis-trans isomerase, forms a complex with TGFBR1 and prevents phosphorylation of TGFBR1 by TGFBR2 in the absence of ligand. FKBP1A dissociates from TGFBR1 after it forms a complex with ligand-activated TGFBR2 (Chen et al. 1997). TGFBR1 can homodimerize in the absence of TGFB1 when overexpressed, but under physiological conditions it exists as a monomer on the surface of unstimulated cells. TGFB1-induced dimerization of TGFBR1 is TGFBR2-dependent (Zhang et al. 2010). Also, TGFBR3, a glycoprotein, binds primarily to TGFB2 and facilitates the TGFBR2 binding with its ligand and also its binding with TGFBR1 by bringing ligands in close proximity to TGFBR2 (Lopez-Casillas et al. 1993, Blobe et al. 2001).
Where:
  TGFBR1:FKBP1A = complex of TGFBR1, FKBP1A
  TGFB1:TGFBR2:TGFBR1 = complex of TGFBR1 homodimer, TGFBR2 homodimer, Dimeric TGFB1
  TGFBR1 homodimer = complex of 2 TGFBR1
References, PMID: 11323414, 7693660, 8242743, 1333888, 8391934, 20625381, 9233797
Leads to: step 3

Step 3. TGFBR2 phosphorylates TGFBR1
Inputs: TGFB1:TGFBR2:TGFBR1 [plasma membrane] + 12 ATP [cytosol]
Outputs: TGFB1:TGFBR2:p-TGFBR1 [plasma membrane] + 12 ADP [cytosol]
Catalysed by: TGFB1:TGFBR2:TGFBR1 [plasma membrane], transforming growth factor beta receptor activity, type II (active unit: TGFBR2 homodimer) (EC 2.7.11.30)
Formation of the hetero-tetrameric TGF-beta-1 receptor complex induces receptor rotation, so that TGFBR2 and TGFBR1 cytoplasmic kinase domains face each other in a catalytically favourable configuration. The constitutively active type II receptor kinase (which auto-phosphorylates in the absence of ligand), trans-phosphorylates specific serine residues at the conserved Gly-Ser-rich juxtapositioned domain (GS domain) of the type I receptor (Wrana et al. 1994, Souchelnytskyi et al. 1996).
In addition to phosphorylation, TGFBR1 may also be sumoylated in response to TGF-beta-1 stimulation. Sumoylation enhances TGFBR1 function by facilitating recruitment and phosphorylation of SMAD3 (Kang et al. 2008).
Where:
  TGFB1:TGFBR2:p-TGFBR1 = complex of Phospho-TGF-beta I receptor complex, TGFBR2 homodimer, Dimeric TGFB1
  Phospho-TGF-beta I receptor complex = complex of 2 p-TGFBR1
  p-TGFBR1: with O-phospho-L-serine at 165, O-phospho-L-threonine at 185, O-phospho-L-threonine at 186, O-phospho-L-serine at 187, O-phospho-L-serine at 189, O-phospho-L-serine at 191
References, PMID: 18469808, 8947046, 8047140
Leads to: step 4
Leads on, in another pathway, to: STRAP binds phosphorylated TGF-beta receptor complex

Step 4. An anchoring protein, ZFYVE9 (SARA), recruits SMAD2/3
Inputs: TGFB1:TGFBR2:p-TGFBR1 [plasma membrane] + ZFYVE9-1 [early endosome membrane] + SMAD2,3 [cytosol]
Outputs: TGFB1:p-TGFBR:SARA:SMAD2/3 [early endosome membrane]
The activated TGF-beta receptor complex is internalized by clathrin-mediated endocytosis into early endosomes. ZFYVE9 (SARA) resides in the membrane of early endosomes. Crystallographic studies suggest that dimeric SARA in the early endosome coordinates two R-SMAD molecules (SMAD2 and/or SMAD3) per one receptor complex.
Where:
  SMAD2,3 = any of SMAD2, SMAD3
  TGFB1:p-TGFBR:SARA:SMAD2/3 = complex of Phospho-TGF-beta I receptor complex, TGFBR2 homodimer, ZFYVE9-1, Dimeric TGFB1, SMAD2,3
References, PMID: 9865696
Leads to: step 5

Step 5. Activated type I receptor phosphorylates SMAD2/3 directly
Inputs: TGFB1:p-TGFBR:SARA:SMAD2/3 [early endosome membrane] + 2 ATP [cytosol]
Outputs: TGFB1:p-TGFBR:SARA:p-2S-SMAD2,3 [early endosome membrane] + 2 ADP [cytosol]
Catalysed by: TGFB1:p-TGFBR:SARA:SMAD2/3 [early endosome membrane], transmembrane receptor protein serine/threonine kinase activity (active unit: Phospho-TGF-beta I receptor complex) (EC 2.7.11.30)
Activated type I receptor kinase directly phosphorylates two of the C-terminal serine residues of SMAD1, SMAD5 or SMAD8. Binding of these R-SMADs to the L45 loop of the type I receptor is critical for this event.
Where:
  TGFB1:p-TGFBR:SARA:p-2S-SMAD2,3 = complex of Phospho-TGF-beta I receptor complex, TGFBR2 homodimer, p-S465,467-SMAD2,p-S423,425-SMAD3, ZFYVE9-1, Dimeric TGFB1
  p-S465,467-SMAD2,p-S423,425-SMAD3 = any of p-2S-SMAD2, p-2S-SMAD3
  p-2S-SMAD2: with O-phospho-L-serine at 465, O-phospho-L-serine at 467
  p-2S-SMAD3: with O-phospho-L-serine at 423, O-phospho-L-serine at 425
References, PMID: 11100470
Leads to: step 6

Step 6. Phosphorylated SMAD2/3 dissociates from TGFBR
Inputs: TGFB1:p-TGFBR:SARA:p-2S-SMAD2,3 [early endosome membrane]
Outputs: TGFB1:p-TGFBR:SARA [early endosome membrane] + p-S465,467-SMAD2,p-S423,425-SMAD3 [cytosol]
Upon phosphorylation of the R-SMAD (SMAD2/3), the conformation of the C-terminal (MH2) domain of the R-SMAD changes, lowering its affinity for the type I receptor and ZFYVE9 (SARA). As a result, the phosphorylated R-SMAD dissociates from the activated receptor complex (TGFBR).
Where:
  TGFB1:p-TGFBR:SARA = complex of Phospho-TGF-beta I receptor complex, TGFBR2 homodimer, ZFYVE9-1, Dimeric TGFB1
References, PMID: 15350224, 9346966, 8980228, 9311995
Leads to: step 7
Leads on, in another pathway, to: PMEPA1 sequesters phosphorylated SMAD2/3; MTMR4 binds phosphorylated SMAD2/3

Step 7. Phosphorylated SMAD2 and SMAD3 form a complex with SMAD4
Inputs: 3 SMAD4 + 3 p-S465,467-SMAD2,p-S423,425-SMAD3
Outputs: p-2S-SMAD2,3:SMAD4
Takes place in: cytosol
The phosphorylated C-terminal tail of R-SMAD induces a conformational change in the MH2 domain (Qin et al. 2001, Chacko et al. 2004), which now acquires high affinity towards Co-SMAD i.e. SMAD4 (common mediator of signal transduction in TGF-beta/BMP signaling). The R-SMAD:Co-SMAD complex (Nakao et al. 1997) most likely is a trimer of two R-SMADs with one Co-SMAD (Kawabata et al. 1998). It is important to note that the Co-SMAD itself cannot be phosphorylated as it lacks the C-terminal serine motif.
ZFYVE16 (endofin) promotes SMAD heterotrimer formation. ZFYVE16 can bind TGFBR1 and facilitate SMAD2 phosphorylation, and it can also bind SMAD4, but the exact mechanism of ZFYVE16 (endofin) action in the context of TGF-beta receptor signaling is not known (Chen et al. 2007).
SARS-CoV-1 nucleocapsid protein (N) associates with SMAD3 and this binding interferes with the complex formation between SMAD3 and SMAD4. By this mechanism N modulates TGF-beta signaling to block apoptosis of SARS-CoV-infected host cells (Zhao et al. 2008).
Where:
  p-2S-SMAD2,3:SMAD4 = any of p-2S-SMAD2:p-2S-SMAD2:SMAD4, p-2S-SMAD2:p-2S-SMAD3:SMAD4, p-2S-SMAD3:p-2S-SMAD3:SMAD4
  p-2S-SMAD2:p-2S-SMAD2:SMAD4 = complex of 2 p-2S-SMAD2, SMAD4
  p-2S-SMAD2:p-2S-SMAD3:SMAD4 = complex of p-2S-SMAD2, p-2S-SMAD3, SMAD4
  p-2S-SMAD3:p-2S-SMAD3:SMAD4 = complex of 2 p-2S-SMAD3, SMAD4
References, PMID: 15350224, 9670020, 17272273, 11779505, 9311995, 11779503
Follows, from another pathway: Phosphorylation of R-SMAD2/3 by NODAL receptor; Phosphorylation of SMAD2,3 by Activin:Activin Receptor
Leads on, in another pathway, to: WWTR1 binds SMAD2/3:SMAD4 heterotrimer; The SMAD2/3:SMAD4 complex transfers to the nucleus

Step 8. Latent TGF-beta-1 is cleaved by FURIN
Inputs: Pre-TGFB1 complex
Outputs: TGF-beta-1:LAP1
Takes place in: Golgi lumen
Catalysed by: Furin [Golgi membrane], serine-type endopeptidase activity (EC 3.4.21.-)
In the Golgi apparatus, TGF-beta-1 (TGFB1) is activated by furin protease cleavage of the N-terminal pro-peptide portion. This leads to the formation of the N-terminal disulphide-linked dimeric pro-peptides, also known as latency-associated proteins (LAPs) and the C-terminal mature disulphide-linked dimeric TGF-beta-1 (Dubois et al. 1995, Dubois et al. 2001, Leitlein et al. 2001). However, the N- and C-terminal polypeptides do not physically separate. Rather they stay in one complex. In addition, the LAP forms disulphide links with separate secreted proteins, the Latent TGF-beta binding proteins (LTBPs). LTBPs-linked to LAP and the non-covalently linked mature TGF-beta-1 remain together and form the large latent complex (LLC) (Annes et al. 2003).
Where:
  Pre-TGFB1 complex = complex of 2 TGFB1(30-390)
  TGF-beta-1:LAP1 = complex of 2 TGFB1(30-278), TGFB1 homodimer
  TGFB1 homodimer = complex of 2 TGFB1
References, PMID: 11141505, 11390472, 7737999, 12482908
Leads to: step 9

Step 9. Secretion and activation of the latent large complex of TGF-beta-1
Inputs: TGF-beta-1:LAP1 [Golgi lumen]
Outputs: TGFB1:LAP1 [extracellular region]
The large latent complex (LLC) of TGF-beta-1 (TGFB1) is secreted by exocytosis to the extracellular region. TGF-beta-1 in the LLC (called small latent TGF-beta complex (SCL)) cannot interact with the receptors and for this reason we say that it requires "activation". This means release from the LLC. This release is achieved by many mechanisms: proteolytic cleavage of the LTBPs, thrombospondin-1 binding to the LLC, integrin alphaV-beta6 binding to the LLC, reactive oxygen species, plasmin or other proteases and low pH. The release of mature dimeric TGF-beta-1 is essentially a mechanical process that demands cleavage and opening of the LLC structure so that the caged mature C-terminal TGF-beta-1 polypeptide is released to reach the receptor (Annes et al. 2003, Keski-Oja et al. 2004).
Where:
  TGFB1:LAP1 = complex of 2 TGFB1(30-278), Dimeric TGFB1
References, PMID: 15564041, 12482908

Step 10. LTBP4 binds TGF-Beta-1
Inputs: LTBP4 + TGFB1:LAP1
Outputs: LTBP4:TGFB1:LAP1
Takes place in: extracellular region
Transforming growth factor (TGF) beta (TGF-beta) is a family of three cytokine 'isoforms' (encoded by three separate human genes) that control proliferation, cellular differentiation and other functions. TGF-beta originally referred to the founding member TGF-beta-1, now it is often used as a collective term for all three. TGF-beta is secreted from cells in latent form as part of a complex that includes two other proteins: the cleaved propeptide of TGF beta, known as latency associated peptide (LAP), and a member of the latent TGF beta binding protein (LTBP) family. LTBPs are members of the fibrillin/LTBP superfamily, characterised by the presence of unique TGF-binding protein (TB) domains, also known as 8 cys domains as they contain eight characteristic cysteines (Ramirez & Sakai 2010). LTBPs are microfibril-associated, proteins that tether latent complexes of TGF-beta to microfibrils in the ECM (Taipale et al. 1996, Dallas et al. 2000, Isogai et al. 2003, Hyytiainen et al. 2004, Ono et al. 2009, Munger & Sheppard 2011).
LTBP1 and 3 bind all three isoforms of latent TGF-beta, while LTBP4 only weakly binds TGF-beta1 (Saharinen & Keski Oja 2000). LTBP2 does not bind TGF-beta and is a structural component of fibrillin microfibrils. The carboxyl terminus of LTBP1 binds to fibrillin-1. LTBP1 and LTBP4 incorporation into the ECM is abolished in fibrillin-1 null mice (Ono et al. 2009). The amino terminus of LTBPs binds ECM components such as collagen (Taipale et al. 1996) and fibronectin (Kantola et al. 2008). Fibulins compete for the LTBP sites in fibrillin (Ono et al. 2009).
Where:
  LTBP4:TGFB1:LAP1 = complex of LTBP4, TGFB1:LAP1
References, PMID: 12429738, 18585707, 15307633, 21900405, 10646116, 10930463, 8756760, 19349279, 19513754

Step 11. LTBP1, LTBP3 bind TGF-Beta
Inputs: 3 LTBP1, LTBP3 + TGFB:LAP
Outputs: LTBP1,LTBP3:TGFB:LAP
Takes place in: extracellular region
Transforming growth factor beta (TGF-beta) is a family of three cytokine ‘isoforms’ (encoded by three separate human genes) that control proliferation, cellular differentiation and other functions. TGF-beta originally referred to the founding member TGF-beta-1, now it is often used as a collective term for all three. TGF-beta is secreted from cells in latent form as part of a complex that includes two other proteins: the cleaved propeptide of TGF beta, known as latency associated peptide (LAP), and a member of the latent TGF beta binding protein (LTBP) family. LTBPs are members of the fibrillin/LTBP superfamily, characterised by the presence of unique TGF-binding protein (TB) domains, also known as 8 cys domains as they contain eight characteristic cysteines (Ramirez & Sakai 2010). LTBPs are microfibril-associated proteins that tether latent complexes of TGF-beta to microfibrils in the ECM (Taipale et al. 1996, Dallas et al. 2000, Isogai et al. 2003, Hyytiainen et al. 2004, Ono et al. 2009, Munger & Sheppard 2011). This allows TGF-beta to be targeted to the ECM where it is maintained in an inactive, latent state (Robertson et al. 2011).
LTBP1 and 3 bind all three isoforms of latent TGF-beta, while LTBP4 only weakly binds TGF-beta1 (Saharinen & Keski Oja 2000). LTBP2 does not bind TGF-beta and is a structural component of fibrillin microfibrils. The carboxyl termini of LTBP1 and LTBP4 binds to fibrillin. The incorporation of LTBP1 and LTBP4 into the ECM is abolished in fibrillin-1 null mice (Ono et al. 2009). The amino terminus of LTBPs binds ECM components such as collagen (Taipale et al. 1996) and fibronectin (Kantola et al. 2008). Fibulins compete for the LTBP sites in fibrillin (Ono et al. 2009).
Where:
  LTBP1, LTBP3 = any of LTBP1, LTBP3
  TGFB:LAP = any of TGFB1:LAP1, TGFB2:LAP2, TGFB3:LAP3
  TGFB2:LAP2 = complex of 2 TGFB2, 2 TGFB2(21-302)
  TGFB3:LAP3 = complex of 2 TGFB3, 2 TGFB3(24-300)
  LTBP1,LTBP3:TGFB:LAP = any of LTBP1,LTBP3:TGFB1:LAP1, LTBP1,LTBP3:TGFB2:LAP2, LTBP1,LTBP3:TGFB3:LAP3
  LTBP1,LTBP3:TGFB1:LAP1 = complex of LTBP1, LTBP3, TGFB1:LAP1
  LTBP1,LTBP3:TGFB2:LAP2 = complex of LTBP1, LTBP3, TGFB2:LAP2
  LTBP1,LTBP3:TGFB3:LAP3 = complex of LTBP1, LTBP3, TGFB3:LAP3
References, PMID: 12429738, 18585707, 15307633, 21175431, 21900405, 10930463, 10646116, 8756760, 19349279, 19513754
Leads to: step 12

Step 12. Latent TGF-beta-1 binds integrins
Inputs: LTBP1:TGFB1:LAP1 [extracellular region] + LAP1 binding-integrins [plasma membrane]
Outputs: LTBP1:TGFB1:LAP1:LAP1-binding integrins [plasma membrane]
The LAPs of TGF beta-1 and TGF beta-3 contain RGD sequences near the carboxyl termini that are bound by RGD binding integrins. The TGF beta-1 form of LAP (LAP1) binds the integrins alphaVBeta1 (Munger et al. 1998), alphaVBeta3 (Ludbrook et al. 2003), alphaVBeta5 (Munger et al. 1998), alphaVBeta6 (Munger et al. 1999, Araya et al. 2006), alphaVBeta8 (Mu et al. 2002, Araya et al. 2006) and alpha8Beta1 (Lu et al. 2002). Binding to integrins alphaVBeta6 and alphaVBeta8 leads to TGF beta activation.
Where:
  LTBP1:TGFB1:LAP1 = complex of TGFB1:LAP1, LTBP1
  LAP1 binding-integrins = any of Integrin alphaVbeta1, Integrin alphaVbeta3, Integrin alphaVbeta5, Integrin alphaVbeta6, Integrin alphaVbeta8, Integrin alpha8beta1
  Integrin alphaVbeta1 = complex of ITGB1, ITGAV(31-1048)
  Integrin alphaVbeta3 = complex of ITGB3, ITGAV(31-1048)
  Integrin alphaVbeta5 = complex of ITGAV(31-1048), ITGB5
  Integrin alphaVbeta6 = complex of ITGB6, ITGAV(31-1048)
  Integrin alphaVbeta8 = complex of ITGB8, ITGAV(31-1048)
  Integrin alpha8beta1 = complex of ITGB1, ITGA8(39-1063)
  LTBP1:TGFB1:LAP1:LAP1-binding integrins = complex of TGFB1:LAP1, LTBP1, LAP1 binding-integrins
References, PMID: 12358597, 10025398, 11970960, 16877343, 9725916, 12415008

Step 13. CBL binds TGFBR2
Inputs: TGFBR2 [plasma membrane] + CBL [cytosol]
Outputs: TGFBR2:CBL [plasma membrane]
The E3 ubiquitin ligase CBL binds the cytoplasmic tail of plasma membrane-bound TGFBR2 (TGF-beta receptor 2) but not TGFBR1 (TGF-beta receptor 1). The tyrosine kinase binding (TKB) domain of CBL is involved in this interaction (Zuo et al. 2013).
Where:
  TGFBR2:CBL = complex of TGFBR2, CBL
References, PMID: 23290524
Leads to: step 14

Step 14. CBL neddylates TGFBR2
Inputs: 2 NEDD8-AcM-UBE2M [cytosol] + TGFBR2:CBL [plasma membrane]
Outputs: NEDD8-K556,K567-TGFBR2 [plasma membrane] + CBL [cytosol] + 2 AcM-UBE2M [cytosol]
Catalysed by: TGFBR2:CBL [plasma membrane], ubiquitin-protein transferase activity (EC 6.3.2.19)
CBL neddylates TGFBR2 on lysine residues K556 and K567. The E3 ubiquitin ligase activity of CBL is necessary for this modification, and the kinase activity of TGFBR2 is also required. CBL-mediated neddylation prolongs the half-life of TGFBR2, thereby enhancing signaling by the TGF-beta receptor complex. CBLB, a CBL-related protein, may cooperate with CBL in TGFBR2 neddylation (Zuo et al. 2013).
Where:
  NEDD8-AcM-UBE2M = complex of C111-AcM-UBE2M-G76-NEDD8, G76-NEDD8-C111-AcM-UBE2M
  C111-AcM-UBE2M-G76-NEDD8: with S-(glycyl)-L-cysteine (Cys-Gly) at 76
  G76-NEDD8-C111-AcM-UBE2M: with S-(glycyl)-L-cysteine (Cys-Gly) at 111, N-acetyl-L-methionine at 1
  NEDD8-K556,K567-TGFBR2: with neddylated lysine at 556, neddylated lysine at 567
  AcM-UBE2M: with N-acetyl-L-methionine at 1
References, PMID: 23290524

Step 15. Latent TGF-beta-3 binds integrins
Inputs: TGFB3:LAP3 [extracellular region] + LAP3-binding integrins [plasma membrane]
Outputs: TGF-beta-3:LAP3:LAP3-binding integrins [plasma membrane]
The LAPs of TGF-beta1 and TGF-beta3 contain RGD sequences near the carboxyl termini that are bound by RGD-binding integrins. LAP3 binds alphaVBeta1, 3, 5 and 6 (Ludbrook et al. 2003) and 8 (Kitamura et al. 2011). Binding to integrins alphaVBeta6 and alphaVBeta8 leads to TGF-beta activation.
Where:
  LAP3-binding integrins = any of Integrin alphaVbeta1, Integrin alphaVbeta3, Integrin alphaVbeta5, Integrin alphaVbeta6, Integrin alphaVbeta8
  TGF-beta-3:LAP3:LAP3-binding integrins = complex of TGFB3:LAP3, LAP3-binding integrins
References, PMID: 12358597, 21646718

Step 16. Fibrillin-1 binds latent TGF-beta
Inputs: LTBPs + Fibrillin-1
Outputs: LTBPs:Fibrillin-1
Takes place in: extracellular region
TGF-beta is released from cells as a latent complex of three proteins: TGF-beta (which is encoded by three human genes), the processed TGF-beta propeptide (latency-associated peptide LAP), and a member of the latent TGF-beta binding protein (LTBP) family. LTBPs are microfibril (fibrillin)-associated proteins that bind LAP, tethering latent TGF-beta to microfibrils in the ECM (Taipale et al. 1996, Hyytiainen et al. 2004).
LTBP1 and LTBP4 incorporation into ECM requires fibrillin-1 (Ono et al. 2009). The protein–protein interaction sites between LTBPs and fibrillins have been determined using recombinant protein fragments and surface plasmon resonance (Ono et al. 2009). LTBP4 binds to the first hybrid domain of fibrillin-1 (Hyb1), whereas LTBP1 binds to a site involving both Hyb1 and adjacent EGF-like domains 2 and 3. Previous studies showed that the carboxyl terminus of LTBP1 binds to fibrillin-1, whereas the amino terminus of LTBPs is mainly responsible for binding ECM components made in cell culture generally, and fibronectin specifically (Kantola et al. 2008).
Where:
  LTBPs = any of LTBP1, LTBP4, LTBP2, LTBP3
  LTBPs:Fibrillin-1 = complex of LTBPs, Fibrillin-1
References, PMID: 12429738, 18585707, 15307633, 10646116, 8756760, 19349279, 19513754

Participating genes (sub-pathways included) (46): BAMBI, CBL, FKBP1A, FURIN, ITGA8, ITGAV, ITGB1, ITGB3, ITGB5, ITGB6, ITGB8, LTBP1, LTBP2, LTBP3, LTBP4, MTMR4, NEDD4L, NEDD8, PMEPA1, PPP1CA, PPP1CB, PPP1CC, PPP1R15A, RPS27A, SMAD2, SMAD3, SMAD4, SMAD7, SMURF1, SMURF2, STRAP, STUB1, TGFB1, TGFB2, TGFB3, TGFBR1, TGFBR2, TGFBR3, UBA52, UBB, UBC, UBE2M, UCHL5, USP15, XPO1, ZFYVE9

Name of the pathway: TGF-beta receptor signaling activates SMADs
Reactome R-HSA-2173789; GO: transforming growth factor beta receptor signaling pathway (GO:0007179)

Parent pathway: Signaling by TGF-beta Receptor Complex
Child pathways:
- Downregulation of TGF-beta receptor signaling

Binding of transforming growth factor beta 1 (TGF beta 1, i.e. TGFB1) to TGF beta receptor type 2 (TGFBR2) activates TGF beta receptor signaling cascade. TGFB1 is posttranslationally processed by furin (Dubois et al. 1995) to form a homodimer and secreted to the extracellular space as part of the large latent complex (LLC). After the LLC disassembles in the extracellular space, dimeric TGFB1 becomes capable of binding to TGFBR2 (Annes et al. 2003, Keski Oja et al. 2004). Formation of TGFB1:TGFBR2 complex creates a binding pocket for TGF-beta receptor type-1 (TGFBR1) and TGFBR1 is recruited to the complex by binding to both TGFB1 and TGFBR2. This results in an active heterotetrameric TGF-beta receptor complex that consists of TGFB1 homodimer bound to two heterodimers of TGFBR1 and TGFBR2 (Wrana et al. 1992, Moustakas et al. 1993, Franzen et al. 1993). TGF-beta signaling can also occur through a single heterodimer of TGFBR1 and TGFBR2, although with decreased efficiency (Huang et al. 2011). TGFBR1 and TGFBR2 interact through their extracellular domains, which brings their cytoplasmic domains together. Ligand binding to extracellular receptor domains is cooperative, but no conformational change is seen from crystal structures of either TGFB1- or TGFB3-bound heterotetrameric receptor complexes (Groppe et al. 2008, Radaev et al. 2010).
Activation of TGFBR1 by TGFBR2 in the absence of ligand is prevented by FKBP1A (FKBP12), a peptidyl-prolyl cis-trans isomerase. FKBP1A forms a complex with inactive TGFBR1 and dissociates from it only after TGFBR1 is recruited by TGFB1-bound TGFBR2 (Chen et al. 1997).
Both TGFBR1 and TGFBR2 are receptor serine/threonine kinases. Formation of the hetero-tetrameric TGF-beta receptor complex (TGFBR) in response to TGFB1 binding induces receptor rotation, so that TGFBR2 and TGFBR1 cytoplasmic kinase domains face each other in a catalytically favourable configuration. TGFBR2 trans-phosphorylates serine residues at the conserved Gly-Ser-rich juxtapositioned domain (GS domain) of TGFBR1 (Wrana et al. 1994, Souchelnytskyi et al. 1996), activating TGFBR1.
In addition to phosphorylation, TGFBR1 may also be sumoylated in response to TGF-beta stimulation. Sumoylation enhances TGFBR1 kinase activity (Kang et al. 2008).
The activated TGFBR complex is internalized by clathrin-mediated endocytosis into early endosomes. With the assistance of SARA, an early endosome membrane protein, phosphorylated TGFBR1 within TGFBR complex recruits SMAD2 and/or SMAD3 , i.e. R-SMADs (Tsukazaki et al. 1998). TGFBR1 phosphorylates recruited SMAD2/3 on two C-terminal serine residues (Souchelnytskyi et al. 2001). The phosphorylation changes the conformation of SMAD2/3 MH2 domain, promoting dissociation of SMAD2/3 from SARA and TGFBR1 (Souchelnytskyi et al. 1997, Macias-Silva et al. 1996, Nakao et al. 1997) and formation of SMAD2/3 trimers (Chacko et al. 2004). The phosphorylated C-terminal tail of SMAD2/3 has high affinity for SMAD4 (Co-SMAD), inducing formation of SMAD2/3:SMAD4 heterotrimers, composed of two phosphorylated R-SMADs (SMAD2 and/or SMAD3) and SMAD4 (Co-SMAD). SMAD2/3:SMAD4 heterotrimers are energetically favored over R-SMAD trimers (Nakao et al. 1997, Qin et al. 2001, Kawabata et al. 1998, Chacko et al. 2004).
SMAD2/3:SMAD4 heterotrimers translocate to the nucleus where they act as transcriptional regulators.
References, PMID: 15350224, 9865696, 9346966, 15564041, 8947046, 8242743, 1333888, 9311995, 7737999, 8047140, 11100470, 21423151, 9670020, 7693660, 11779505, 8980228, 18243111, 12482908, 20207738, 9233797